MNXR161933: Phospholipid: diacylglycerol acyltransferase (16:0/20:5(5Z,8Z,11Z,14Z,17Z)/18:3(6Z,9Z,12Z))

Reaction: 1,2-Diacyl-sn-glycerol(16:0/20:5(5Z,8Z,11Z,14Z,17Z)) + Phosphatidylcholine(16:0/18:3(6Z,9Z,12Z)) = 1-16:0-2-lysophosphatidylcholine + Triacylglycerol (16:0/20:5(5Z,8Z,11Z,14Z,17Z)/18:3(6Z,9Z,12Z))
Not balanced or not checked.
Compounds:
- 1,2-Diacyl-sn-glycerol(16:0/20:5(5Z,8Z,11Z,14Z,17Z)) (MNXM1091517; biggM:12dgr160205n3)
- Phosphatidylcholine(16:0/18:3(6Z,9Z,12Z)) (MNXM1093724; biggM:pc160183n6)
- 1-16:0-2-lysophosphatidylcholine (MNXM1091649; biggM:1agpc160)
- Triacylglycerol (16:0/20:5(5Z,8Z,11Z,14Z,17Z)/18:3(6Z,9Z,12Z)) (MNXM1094182; biggM:tag160205n3183n6)

The same reaction in each source database:
- BiGG PLDAGAT_PALM_EPA_GLNA_PC_2_c (Phospholipid: diacylglycerol acyltransferase (16:0/20:5(5Z,8Z,11Z,14Z,17Z)/18:3(6Z,9Z,12Z))): 1-16:0-2-lysophosphatidylcholine + Triacylglycerol (16:0/20:5(5Z,8Z,11Z,14Z,17Z)/18:3(6Z,9Z,12Z)) = 1,2-Diacyl-sn-glycerol(16:0/20:5(5Z,8Z,11Z,14Z,17Z)) + Phosphatidylcholine(16:0/18:3(6Z,9Z,12Z))
